Class: protein

Members:
MLLT1 super elongation complex subunit: MLLT1 (MLLT1 super elongation complex subunit)

Target family: Acylated lysine reader proteins